Type: protein
Organism: Homo sapiens

Curated causal relations that act on it:
1. L-isoprenaline (chemical) up-regulates the activity of [this protein] by chemical activation.
  Evidence (PMID 31160049; Homo sapiens, HEK-293A cell; Ligand-GPCR dataset): Here we systematically quantified ligand-induced interactions between 148 GPCRs and all 11 unique G alpha subunit C-termini. For each receptor, we probed chimeric G alpha subunit activation via a transforming growth factor-alpha (TGF alpha) shedding response in HEK293 cells lacking endogenous Gq/11- and G12/13- signaling.   We defined positive coupling if any member of the subfamily scored LogRAi ≥ -1 and negative coupling if all of the members scored LogRAi < -1 (Figure 3A-B). ROC analysis gives AUC = 0.78 (Figure S4A) when considering high-confidence known coupling data and suggested a threshold of LogRAi ≥ -1.0 for defining true couplings.   The score associated to this interaction has a LogRAi ≥ -1.0.
2. N-[2-hydroxy-5-(1-hydroxy-2-{[1-(4-methoxyphenyl)propan-2-yl]amino}ethyl)phenyl]formamide (chemical) up-regulates the activity of [this protein] by chemical activation.
  Evidence (PMID 20590599; Cricetulus longicaudatus): Thus, overall, salmeterol is a highly selective β2-adrenoceptor agonist because of its higher β2-affinity and not because of higher β2-intrinsic efficacy. A similar reasoning can be applied to formoterol, although this agonist has higher intrinsic efficacy at all three receptors (rank 6, 8 and 5 at β1, β2 and β3).
3. NYYJKMXNVNFOFQ-MHZLTWQESA-N (chemical) up-regulates the activity of [this protein] by chemical activation.
  Evidence (PMID 20590599; Cricetulus longicaudatus, CHO-K1 cell): There were several β3-selective compounds (e.g. AZ 40140d, L 755507, L 748337 and TAK 677)
4. adrenaline (small molecule) up-regulates the activity of [this protein] by chemical activation.
  Evidence (PMID 20590599; Cricetulus longicaudatus, CHO-K1 cell): Of the agonists studied here, there was a general trend that those with highest intrinsic efficacy were so across all three receptor subtypes (i.e. at the top of Tables 3–5, e.g. fenoterol, terbutaline, metaproterenol and adrenaline)
5. fenoterol (chemical) up-regulates the activity of [this protein] by chemical activation.
  Evidence (PMID 20590599; Cricetulus longicaudatus, CHO-K1 cell): Finally, comparisons of the rank order of ligands for the three different receptors provide information about relative intrinsic efficacies. Fenoterol is a full and efficacious agonist at the β1-adrenoceptor, ranking third out of the agonists studied. It was also a full agonist at the β2- and β3-adrenoceptors with the highest intrinsic efficacy (i.e. top of Tables 4 and and5,5, rank 1).
6. isoprenaline (chemical) up-regulates the activity of [this protein] by chemical activation.
  Evidence (PMID 8982677; Chlorocebus aethiops, COS-7 cell): K i values of the agonists for [~25I]iodocyanopindolol binding to the COS-7 cell membranes are shown in Table 1. In the membranes expressing one of the 13-adrenoceptor subtypes, both isoproterenol and T-0509 caused monophasic dis- placement of [~25I]iodocyanopindolol, suggesting a single binding site of the agonists.
7. metaproterenol (chemical) up-regulates the activity of [this protein] by chemical activation.
  Evidence (PMID 20590599; Cricetulus longicaudatus, CHO-K1 cell): Of the agonists studied here, there was a general trend that those with highest intrinsic efficacy were so across all three receptor subtypes (i.e. at the top of Tables 3–5, e.g. fenoterol, terbutaline, metaproterenol and adrenaline)
8. terbutaline (chemical) up-regulates the activity of [this protein] by chemical activation.
  Evidence (PMID 20590599; Cricetulus longicaudatus, CHO-K1 cell): Of the agonists studied here, there was a general trend that those with highest intrinsic efficacy were so across all three receptor subtypes (i.e. at the top of Tables 3–5, e.g. fenoterol, terbutaline, metaproterenol and adrenaline)

Regulated entity: ADRB3
Identifier: P13945
Protein name: Beta-3 adrenergic receptor